Hydrocortisone and crotamiton
KEGG drug D04801
Also called: Eurax H (TN)

Properties:
  Component: Crotamiton, Hydrocortisone

Efficacy:
  Anti-inflammatory, Antipruritic

Classification:
  Therapeutic category of drugs in Japan > 2  Agents affecting individual organs > 26  Epidermides > 264  Analgesics, anti-itchings, astringents, anti-inflammatory agents > 2649  Others

Comment:
  Therapeutic category: 2649
  Product: D04801<JP>

Cross-references:
  PubChem: 17398170
